Enzyme: Tyr-kinases
Species: Tetronarce californica
Database: iPTMnet
Note: the organism is that of the substrates

Substrates (phosphorylation sites) (3):
- CHRNB1: Y379 (UniProt); PMID 1721053
- chrnd: Y393 (UniProt); PMID 1721053
- CHRNG: Y381 (UniProt); PMID 1721053
